Strada (MGI:MGI:1919399)
GO-CAM causal activity model. Organism: Mus musculus.

Annotated activities:
- Strada acts causally upstream of or within activation of protein kinase activity (occurs in testis) [PMID 18854309]
- Strada has protein binding; input Stk25 [PMID 21111240]